A biosynthetic gene cluster
Organism: Fusarium proliferatum NRRL 62905 (NCBI taxon 948311)
Biosynthetic class: terpene, Sesterterpene (prenyltransferases FPRN_05485; synthases FPRN_05485)
Locus: FCQG01000003.1, positions 310441-327117. Evidence linking the locus to the compound: Knock-out studies [doi:10.3390/toxins13070468]
Annotation: completeness unknown, quality high, entry pending.

Genes, in cluster order
- FPRN_05484 (CVK87169.1; 509 aa, - strand): related to isotrichodermin C-15 hydroxylase (cytochrome P-450 monooxygenase CYP65A1). predicted role: biosynthetic, additional; domains p450
- FPRN_05485 (CVK87172.1; 753 aa, + strand): related to geranylgeranyl diphosphate synthase. predicted role: biosynthetic, additional
- FPRN_05486 (CVK87175.1; 519 aa, + strand): uncharacterized protein. predicted role: biosynthetic, additional
- FPRN_05487 (CVK87178.1; 390 aa, - strand): uncharacterized protein
- FPRN_05488 (CVK87181.1; 529 aa, + strand): related to cytochrome P450 CYP3/CYP5/CYP6/CYP9 subfamilies. predicted role: biosynthetic, additional; domains p450
- FPRN_05489 (CVK87185.1; 700 aa, + strand): uncharacterized protein
- FPRN_05490 (CVK87187.1; 245 aa, + strand): uncharacterized protein

References: doi:10.3390/toxins13070468

This cluster makes Fusaproliferin, Terpestacin (MIBiG BGC0003153).

Compounds
- Fusaproliferin: C27H40O5, 444.2876 Da; class Sesterterpenoid; SMILES C/C/1=C/CC/C(=C\CC2(C(C/C=C(\C(CC1)O)/C)C(=C(C2=O)O)C(C)COC(=O)C)C)/C; structure evidence: Mass spectrometry [doi:10.3390/toxins13070468]; MS/MS [doi:10.3390/toxins13070468]; database ids npatlas:NPA008895
- Terpestacin: C25H38O4, 402.2770 Da; class Sesterterpenoid; SMILES C/C/1=C/CC/C(=C\C[C@]2([C@H](C/C=C(\[C@H](CC1)O)/C)C(=C(C2=O)O)[C@H](C)CO)C)/C; structure evidence: Mass spectrometry [doi:10.3390/toxins13070468]; MS/MS [doi:10.3390/toxins13070468]; database ids npatlas:NPA017440